A compound

## Properties
Formula: C6H12O2
Exact mass: 116.0837
Mol weight: 116.16

## Reactions
Isocaproyl-CoA + (R)-2-Hydroxyisocaproate <=> this compound + (R)-2-Hydroxyisocaproyl-CoA (R11462, EC 2.8.3.24)

This compound is Isocaproate.
KEGG compound C21399
Also called: 4-Methylpentanoate

## Cross-references
PubChem: 328082942
PDB-CCD: 4MV[PDBj]
